MNXR100744: Exchange reaction for 3-hydroxy-tetradecanoyl carnitine

Reaction: 3-hydroxytetradecanoylcarnitine [side 1] = 3-hydroxytetradecanoylcarnitine [side 2]
Mass and charge balanced. Transport between compartments.

The same reaction in each source database:
- BiGG EX_3tdcrn_e (Exchange reaction for 3-hydroxy-tetradecanoyl carnitine): 3-hydroxy-tetradecanoyl carnitine [model boundary] = 3-hydroxy-tetradecanoyl carnitine [extracellular]
- BiGG HTDCRNe (Transport of 3-hydroxy-tetradecanoyl carnitine into extra cellular space): 3-hydroxy-tetradecanoyl carnitine [extracellular] = 3-hydroxy-tetradecanoyl carnitine [cytosol]
- VMH 3TDCRNtr: 3-hydroxy-tetradecanoyl carnitine [extracellular] => 3-hydroxy-tetradecanoyl carnitine [cytosol]
- VMH HTDCRNe: 3-hydroxy-tetradecanoyl carnitine [cytosol] => 3-hydroxy-tetradecanoyl carnitine [extracellular]
